# deuterolysin
EC 3.4.24.39
Class: Hydrolases > Acting on peptide bonds (peptidases) > Metalloendopeptidases
Also called: Penicillium roqueforti protease II; microbial neutral proteinase II; acid metalloproteinase; neutral proteinase II; Penicillium roqueforti metalloproteinase

Reaction:
  Preferential cleavage of bonds with hydrophobic residues in P1', also Asn3!Gln and Gly8!Ser bonds in insulin B chain

Comment:
  Proteolytic activity found in Penicillium roqueforti [4], P. caseicolum [4], Aspergillus sojae [3] and A. oryzae [1,5]. Optimum pH of 5 for digesting various proteins. Strong action on protamine and histones. Insensitive to phosphoramidon. About 20 kDa. A distinct Aspergillus sojae endopeptidase is larger and has a neutral pH optimum. Type example of peptidase family M35. Formerly included in EC 3.4.24.4

Orthologs:
  deuterolysin (NPII, K19305)

History:
  EC 3.4.24.39 created 1972 as EC 3.4.24.4, part transferred 1992 to EC 3.4.24.39

References:
  Nakadai T et al. Purification and properties of neutral proteinase II from Aspergillus oryzae. Agric Biol Chem 37:2703-2708 (1973)
  Gripon JC and Hermier J. [The proteolytic system of Penicillium roqueforti. III. - Purification, properties and specificity of a protease inhibited by E.D.T.A] Biochimie 56:1323-32 (1974) PMID:4219726
  Sekine H. , Neutral proteinases I and II of Aspergillus sojae action on various substrates. Agric Biol Chem 40:703-709 (1976)
  Gripon JC et al. Metalloproteases from Penicillium caseicolum and P. roqueforti: comparison of specificity and chemical characterization. Int J Biochem 12:451-5 (1980) PMID:6998789
  Vaganova TI et al. Isolation and properties of the "acid" metalloproteinase from Aspergillus oryzae. Biochemistry (Mosc) 53:1171-1178 (1988)
